Data on one enzyme class from the literature (BRENDA) (part 1 of 8)
Reaction: degradation of blood coagulation factors Va and VIIIa
Reaction and mechanism in Homo sapiens: degradation of blood coagulation factors Va and VIIIa (the catalytic triad is formed by His211, Asp257, and Ser360) [Griffin 2007]
Natural substrates and products in Homo sapiens: role of protein C in the regulation of blood coagulation [Esmon 1989]; activated protein C complexes with protein S on the surface of either platelets or the endothelium, these complexes catalyze the proteolytic inactivation of factors Va and VIIIa [Esmon 1989]; the enzyme is one of the gamma-carboxyglutamic acid-containing coagulation factors. It is formed by protein C, the proenzyme that circulates in plasma, by the action of a complex of thrombin with thrombomodulin or by serine endopeptidases present in several snake venoms [Esmon 1989, Esmon 1987]; physiological relevance of the protein C anticoagulant pathway [Esmon 1987]; Factor VIIIa + H2O -> ? (natural anticoagulant, inhibits thrombin generation by degrading factors Va and VIIIa) [Colucci 2001, Friedrich 2001]; Factor VIIIa + H2O -> ? (protein C anticoagulanat pathway, multi-domain vitamin K-dependent plasma serine protease zymogen, down-regulates the blood coagulation cascade upon activation by the thrombin-TM complex by selectively inactivating factors Va and VIII a) [He 1999, Yegneswaran 1999]; Factor Va + H2O -> ? (protein C anticoagulanat pathway, multi-domain vitamin K-dependent plasma serine protease zymogen, down-regulates the blood coagulation cascade upon activation by the thrombin-TM complex by selectively inactivating factors Va and VIII a) [Yegneswaran 1999]; Factor Va + H2O -> ? (natural anticoagulant, inhibits thrombin generation by degrading factors Va and VIIIa) [Friedrich 2001]; Factor Va + H2O -> ? [Yegneswaran 2003, Sen 2010, Quinn 2015]; factor V + H2O -> ? (proteolytic inactivation) [Fernandez 1999]; factor VIII + H2O -> ? (proteolytic inactivation) [Fernandez 1999]; Factor VIIIa + H2O -> ? (#>) [Fernandez 1999]; human umbilical vein endothelial cells respond to stimulation by enzyme with induction of COX-2-expression, enzyme promotes upregulation of prostanoid production in human endothelium [Brueckmann 2005]; the serine protease has antithrombotic and antiinflammatory activities, that play an important role in vascular function, APC inhibits TNF-related apoptosis-inducing ligand expression and secretion and its induction by cell activation, mechanism, overview, APC affects signal transduction by increasing ERK phosphorylation, overview [O'Brien 2007]; active factor Va + H2O -> inactive factor V + ? (proteolytic inactivation) [Qureshi 2008, Beaulieu 2007, Jackson 2008, Yegneswaran 2007, Griffin 2007]; protease activated receptor 1 + H2O -> ? (APC can also bind to endothelial protein C receptor to activate protease activated receptor 1, PAR-1, thereby eliciting antiinflammatory and cytoprotective signaling responses in endothelial cells) [Qureshi 2008]
Natural substrates and products in Homo sapiens: active factor Va + H2O -> inactive factor V + domain B (proteolytic inactivation) [Maurissen 2008, Yang 2007, Mosnier 2007]; activated protein C acts as feedback inhibitor of thrombin production [Maurissen 2008]; active factor Va + H2O -> inactive factor V + ? (proteolytic inactivation of the cofactor in the prothrombinase complex) [Khrenov 2006]; active factor VIII + H2O -> inactive factor VIII + domain B (activated protein C and activated factor X play a role in proteolytic inactivation of activated coagulation factor VIII involving the B domain, the inactivated substrate factor VIII is less efficient on blood clotting, overview) [Khrenov 2006]; the activated protein C constitutes an important natural coagulation inhibitor and key regulator of both coagulation and inflammation [Brueckmann 2006]; the enzyme shows anticoagulation activity and can prolonge life of sepsis patients, but can also cause hemorrhage, mechanism of action and biological effects, detailed overview [Baillie 2007]; the recombinant human activated protein C affects apoptosis-related proteins, e.g. Bcl-2, p21, and p53, in mice, and reduces mortality in patients with severe sepsis, mechanism, overview [Sakar 2007]; active factor VIIIa + H2O -> inactive factor VIII + domain B (proteolytic inactivation) [Beaulieu 2007, Jackson 2008, Varfaj 2007, Yang 2007, Griffin 2007]; the enzyme is a serine protease that regulates thrombin production through inactivation of blood coagulation factors Va and VIIIa, overview, treatment of breast cancer cells with exogenous active enzyme leads to increased invasion and chemotaxis, thereby not acting as a chemoattractant, but via endothelial protein C receptor and protease-activated receptor-1, PAR-1, receptor blocking b antibodies blocks the enzyme effects, overview, the enzyme does not increase cell division and proliferation [Beaulieu 2007]; protein C has antiinflammatory, anticoagulant and pro-fibrinolytic activities in humans, counteracting some of the main pro-inflammatory pathophysiological mechanisms in sepsis, overview, the antithrombotic effect is caused by irreversible inactivation of factors Va and VIIIa, the anti-inflammatory activity reduces formation of TNF, IL-8, IL-6 and thrombin and limits the rolling of monocytes and neutrophils on injured endothelium by binding selectins, it may reduce apoptosis, the pro-fibrinolytic activity occurs due to inhibition of PAI-1 and indirectly via reduced thrombin and thrombin-activatable fibrinolysis inhibitor [Hughes 2006]
Natural substrates and products in Homo sapiens: the protein C pathway plays a key role in the regulation of blood coagulation, APC inhibits thrombin generation, and functions as a physiological anticoagulant with cytoprotective, anti-inflammatory and anti-apoptotic properties, mechanisms, overview, APC exerts its protective effects via an intriguing mechanism requiring endothelial protein C receptor and the thrombin receptor, protease-activated receptor-1, but even though APC cleaves this receptor in an identical fashion to thrombin, it exerts opposing effects, overview, administration of APC leads to reduced mortality in a subset of patients with severe sepsis, APC improves cerebral blood flow in the ischemic hemisphere and markedly reduces the volume of brain injury caused by middle cerebral vein occlusion effects, APC dramatically inhibits NFkappa B activity and TNF-alpha in monocytes from rheumatoid arthritis patients, APC protects against diabetic nephropathy by inhibiting endothelial and podocyte apoptosis, APC may have beneficial effects in patients with inflammatory lung diseases, APC stimulates new blood vessel formation and ectodermal epithelial cells to grow across the top of the gelatin sponge in the chorio-allantoic membrane assay [Jackson 2008]; recombinant activated protein C enhances intracellular antibacterial activity, against Escherichia coli strain ATCC 25922, in presence of antibiotics, e.g. levofloxacin or ampicillin, but has no antibacterial effects without antibiotics, while it decreases the production of cytokines, such as TNF-alpha, IL-1beta and interleukin-6, but not interleukin-8, by monocytes [Baltch 2007]; activated protein C has endothelial barrier protective effects that require binding to endothelial protein C receptor, EPCR, and cleavage of protease activated receptor-1, PAR1, and that may play a role in the anti-inflammatory action of APC, thrombin does not exert directly barrier protective effects, overview [Feistritzer 2006]; activated protein C has potent anticoagulant and antiinflammatory properties that are mediated in part by its interactions with its cofactor protein S and the endothelial cell protein C receptor, EPCR, the protein C/APC Gla domain is implicated in both interactions [Preston 2006]; active factor Va + H2O -> inactive factor V + domain B (activated protein C inhibits the procoagulant function of activated factor V through proteolytic cleavage) [Norstrom 2006]; protease activated receptor 1 + H2O -> ? (APC exhibits cytoprotective and antiinflammatory activity through the endothelial protein C receptor-dependent cleavage of protease activated receptor 1, PAR-1, on endothelial cells) [Yang 2007]

Enzyme: EC 3.4.21.69: Protein C (activated).
Class: Hydrolases > Acting on peptide bonds (peptidases) > Serine endopeptidases
Synonyms: Activated blood coagulation factor XIV, Activated protein C, anticoagulant activated protein C, anticoagulant protein C/protein S system, anticoagulant serine protease-activated protein C, anticoagulant-activated protein C, APC, Autoprothrombin II-A, Autoprothrombin IIA, Blood coagulation factor XIV, Blood-coagulation factor XIV, activated, Blood-coagulation factor XIVa, ghrelin endopeptidase, GSAPC, hAPC, PROC, Protein Ca, rhAPC
Protein in Homo sapiens: studied in [Esmon 1989, Esmon 1987, Kisiel 1981, Stone 1985, Nicolaes 1995, Rezaie 1995, Regan 1996, Fay 1989, Heeb 1988, Suzuki 1985, Suzuki 1984, Suzuki 1983, Suzuki 1990, Rezaie 1993, Hermans 1993, Christiansen 1995, Gruber 1992, Taby 1990, Pratt 1989, Varfaj 2006, Sun 2004, Gale 2004, Yang 2005, O'Brien 2007, Qureshi 2008]; studied in [Maurissen 2008, Khrenov 2006, Brueckmann 2006, Baillie 2007, Sakar 2007, Beaulieu 2007, Hughes 2006, Baltch 2007, Feistritzer 2006, Preston 2006, Norstrom 2006, Varfaj 2007, Yang 2007, Yegneswaran 2007, Mosnier 2007, Bae 2007, Tran 2008, Stephenson 2006, Hensley 2007, De Nanteuil 2006, Cheng 2006, Nold 2007, Gennari 2006, Cimenti 2007, Malm 2007]; studied in [Slofstra 2006, Bezuhly 2009, Elphick 2009, Takeyama 2008, Toltl 2008, Bakoush 2008, Koelbel 2008, Guitton 2011, Barhoover 2011, Schuepbach 2011, Bae 2011, Gramling 2010, Seol 2011, Du 2011, Sen 2010, Nicolaes 2010, Xue 2011, Lichtnekert 2011, Toltl 2011, Keller 2011, Kim 2010, Wildhagen 2011, Deangelis 2011, Hemmer 2011, Kowalska 2014]; studied in [Bach 2014, Burnier 2013, Li 2014, Lee 2013, Xue 2012, D'Ursi 2015, Satou 2015, Luo 2012, Julovi 2013, Babu 2012, Puig 2013]; PROC (P04070) (human) [Yang 2002]; human [Smirnov 1999, Colucci 2001, He 1999, Yegneswaran 1999, Friedrich 2001, Schmidt 2002, Yegneswaran 2003, Fernandez 1999, Cvirn 2002]; recombinant enzyme [Nicolaes 2004]; commercial preparation from Enzyme Research Laboratories, South Bend, USA [Pecheniuk 2005]; recombinant protein [Brueckmann 2005]; inflammatory bowel disease patients [Ji 2004]; gene PROC [Jackson 2008, Griffin 2007]; PROC (P04070) [Quinn 2015, Gleeson 2015, Griffin 2018, Minhas 2017, Wang 2016]

References:
[Esmon 1989] Esmon, C.T. The roles of protein C and thrombomodulin in the regulation of blood coagulation (1989), J. Biol. Chem., 264, 4743-4746.
[Esmon 1987] Esmon, C.T. The regulation of natural anticoagulant pathways (1987), Science, 235, 1348-1352.
[Kisiel 1981] Kisiel, W.; Davie, E.W. Protein C (1981), Methods Enzymol., 80, 320-332.
[Stone 1985] Stone, S.R.; Hofsteenge, J. Specificity of activated human protein C (1985), Biochem. J., 230, 497-502.
[Nicolaes 1995] Nicolaes, G.A.F.; Tans, G.; Thomassen, C.L.G.D.; Hemker, H.C.; Pabinger, I.; Varadi, K.; Schwarz, H.P.; Rosing, J. Peptide bond cleavages and loss of functional activity during inactivation of factor Va and factor VaR506Q by activated protein C (1995), J. Biol. Chem., 270, 21158-21166.
[Rezaie 1995] Rezaie, A.R.; Cooper, S.T.; Church, F.C.; Esmon, C.T. Protein C inhibitor is a potent inhibitor of the thrombin-thrombomodulin complex (1995), J. Biol. Chem., 270, 25336-25339.
[Regan 1996] Regan, L.M.; O'Brien, L.M.; Beattie, T.L.; Sudhakar, K.; Walker, F.J.; Fay, P.J. Activated protein C-catalyzed proteolysis of factor VIIIa alters its interactions within factor Xase (1996), J. Biol. Chem., 271, 3982-3987.
[Fay 1989] Fay, W.P.; Owen, W.G. Platelet plasminogen activator inhibitor: purification and characterization of interaction with plasminogen activators and activated protein C (1989), Biochemistry, 28, 5773-5778.
[Heeb 1988] Heeb, M.J.; Griffin, J.H. Physiologic inhibition of human activated protein C by alpha 1-antitrypsin (1988), J. Biol. Chem., 263, 11613-11616.
[Suzuki 1985] Suzuki, K.; Matsuda, Y.; Kusumoto, H.; Nishioka, J.; Terada, M.; Yamashita, T.; Hashimoto, S. Monoclonal antibodies to human protein C: effects on the biological activity of activated protein C and the thrombin-catalyzed activation of protein C1 (1985), J. Biochem., 97, 127-138.
[Suzuki 1984] Suzuki, K.; Nishioka, J.; Kusumoto, H.; Hashimoto, S. Mechanism of inhibition of activated protein C by protein C inhibitor (1984), J. Biochem., 95, 187-195.
[Suzuki 1983] Suzuki, K.; Nishioka, J.; Hashimoto, S. Protein C inhibitor. Purification from human plasma and characterization (1983), J. Biol. Chem., 258, 163-168.
[Suzuki 1990] Suzuki, K.; Kusumoto, H.; Nishioka, J.; Komiyama, Y. Bovine plasma protein C inhibitor with structural and functional homologous properties to human plasma protein C inhibitor (1990), J. Biochem., 107, 381-388.
[Rezaie 1993] Rezaie, A.R.; Esmon, C.T. Conversion of glutamic acid 192 to glutamine in activated protein C changes the substrate specificity and increases reactivity toward macromolecular inhibitors (1993), J. Biol. Chem., 268, 19943-19948.
[Hermans 1993] Hermans, J.M.; Stone, S.R. Interaction of activated protein C with serpins (1993), Biochem. J., 295, 239-245.
[Christiansen 1995] Christiansen, W.T.; Geng, J.P.; Castellino, F.J. Structure-function assessment of the role of the helical stack domain in the properties of human recombinant protein C and activated protein C (1995), Biochemistry, 34, 8082-8090.
[Gruber 1992] Gruber, A.; Griffin, J.H. Direct detection of activated protein C in blood from human subjects (1992), Blood, 79, 2340-2348.
[Taby 1990] Taby, O.; Chabbat, J.; Steinbuch, M. Inhibition of activated protein C by aprotinin and the use of the insolubilized inhibitor for its purification (1990), Thromb. Res., 59, 27-35.
[Pratt 1989] Pratt, C.W.; Macik, B.G.; Church, F.C. Protein C inhibitor: purification and proteinase reactivity (1989), Thromb. Res., 53, 595-602.
[Yang 2002] Yang, L.; Manithody, C.; Rezaie, A.R. Contribution of basic residues of the 70-80-loop to heparin binding and anticoagulant function of activated protein C (2002), Biochemistry, 41, 6149-6157.
[Smirnov 1999] Smirnov, M.D.; Safa, O.; Esmon, N.L.; Esmon, C.T. Inhibition of activated protein C anticoagulant activity by prothrombin (1999), Blood, 94, 3839-3846.
[Colucci 2001] Colucci, M.; Stramaglia, A.M.; Mascolo, E.; Napoleone, E.; Lorenzet, R.; Semeraro, N. Monocytes, but not endothelial cells, downregulate the anticoagulant activity of activated protein C (2001), Br. J. Haematol., 112, 519-526.
[He 1999] He, X.; Rezaie, A.R. Identification and characterization of the sodium-binding site of activated protein C (1999), J. Biol. Chem., 274, 4970-4976.
[Yegneswaran 1999] Yegneswaran, S.; Smirnov, M.D.; Safa, O.; Esmon, N.L.; Esmon, C.T.; Johnson, A.E. Relocating the active site of activated protein C eliminates the need for its protein S cofactor. A fluorescence resonance energy transfer study (1999), J. Biol. Chem., 274, 5462-5468.
[Friedrich 2001] Friedrich, U.; Blom, A.M.; Dahlbaeck, B.; Villoutreix, B.O. Structural and energetic characteristics of the heparin-binding site in antithrombotic protein C (2001), J. Biol. Chem., 276, 24122-24128.
[Schmidt 2002] Schmidt, A.E.; Padmanabhan, K.; Underwood, M.C.; Bode, W.; Mather, T.; Bajaj, S.P. Thermodynamic linkage between the S1 site, the Na+ site, and the Ca2+ site in the protease domain of human activated protein C (APC). Sodium ion in the APC crystal structure is coordinated to four carbonyl groups from two separate loops (2002), J. Biol. Chem., 277, 28987-28995.
[Yegneswaran 2003] Yegneswaran, S.; Deguchi, H.; Griffin, J.H. Glucosylceramide, a neutral glycosphingolipid anticoagulant cofactor, enhances the interaction of human- and bovine-activated protein C with negatively charged phospholipid vesicles (2003), J. Biol. Chem., 278, 14614-14621.
[Fernandez 1999] Fernandez, J.A.; Petaja, J.; Griffin, J.H. Dermatan sulfate and LMW heparin enhance the anticoagulant action of activated protein C (1999), Thromb. Haemost., 82, 1462-1468.
[Cvirn 2002] Cvirn, G.; Gallistl, S.; Koestenberger, M.; Kutschera, J.; Leschnik, B.; Muntean, W. Alpha 2-macroglobulin enhances prothrombin activation and thrombin potential by inhibiting the anticoagulant protein C/protein S system in cord and adult plasma (2002), Thromb. Res., 105, 433-439.
[Varfaj 2006] Varfaj, F.; Neuberg, J.; Jenkins, P.V.; Wakabayashi, H.; Fay, P.J. Role of P1 residues Arg336 and Arg562 in the activated-Protein-C-catalysed inactivation of Factor VIIIa (2006), Biochem. J., 396, 355-362.
[Nicolaes 2004] Nicolaes, G.A.F.; Sorensen, K.W.; Friedrich, U.; Tans, G.; Rosing, J.; Autin, L.; Dahlbaeck, B.; Villoutreix, B.O. Altered inactivation pathway of factor Va by activated protein C in the presence of heparin (2004), Eur. J. Biochem., 271, 2724-2736.
[Sun 2004] Sun, Y.H.; Tran, S.; Norstrom, E.A.; Dahlbaeck, B. Enhanced rate of cleavage at Arg-306 and Arg-506 in coagulation factor Va by Gla domain-mutated human-activated protein C (2004), J. Biol. Chem., 279, 47528-47535.
[Pecheniuk 2005] Pecheniuk, N.M.; Deguchi, H.; Griffin, J.H. Cholesterol enhances phospholipid-dependent activated protein C anticoagulant activity (2005), J. Thromb. Haemost., 3, 340-345.
[Gale 2004] Gale, A.J.; Griffin, J.H. Characterization of a thrombomodulin binding site on protein C and its comparison to an activated protein C binding site for factor Va (2004), Proteins, 54, 433-441.
[Brueckmann 2005] Brueckmann, M.; Horn, S.; Lang, S.; Fukudome, K.; Schulze Nahrup, A.; Hoffmann, U.; Kaden, J.J.; Borggrefe, M.; Haase, K.K.; Huhle, G. Recombinant human activated protein C upregulates cyclooxygenase-2 expression in endothelial cells via binding to endothelial cell protein C receptor and activation of protease-activated receptor-1 (2005), Thromb. Haemost., 93, 743-750.
[Yang 2005] Yang, L.; Manithody, C.; Rezaie, A.R. The functional significance of the autolysis loop in protein C and activated protein C (2005), Thromb. Haemost., 94, 60-68.
[Ji 2004] Ji, S.L.; Du, H.Y.; Chi, Y.Q.; Cui, H.F.; Cao, J.C.; Geng, M.Y.; Guan, H.S. Effects of dermatan sulfate derivatives on platelet surface P-selectin expression and protein C activity in blood of inflammatory bowel disease patients (2004), World J. Gastroenterol., 10, 3485-3489.
[O'Brien 2007] O'Brien, L.A.; Richardson, M.A.; Mehrbod, S.F.; Berg, D.T.; Gerlitz, B.; Gupta, A.; Grinnell, B.W. Activated protein C decreases tumor necrosis factor-related apoptosis-inducing ligand by an EPCR-independent mechanism involving Egr-1/Erk-1/2 activation (2007), Arterioscler. Thromb. Vasc. Biol., 27, 2634-2641.
[Qureshi 2008] Qureshi, S.H.; Manithody, C.; Bae, J.S.; Yang, L.; Rezaie, A.R. Autolysis loop restricts the specificity of activated protein C: analysis by FRET and functional assays (2008), Biophys. Chem., 134, 239-245.
[Maurissen 2008] Maurissen, L.F.; Thomassen, M.C.; Nicolaes, G.A.; Dahlbaeck, B.; Tans, G.; Rosing, J.; Hackeng, T.M. Re-evaluation of the role of the protein S-C4b binding protein complex in activated protein C-catalyzed factor Va-inactivation (2008), Blood, 111, 3034-3041.
[Khrenov 2006] Khrenov, A.V.; Ananyeva, N.M.; Saenko, E.L. Role of the B domain in proteolytic inactivation of activated coagulation factor VIII by activated protein C and activated factor X (2006), Blood Coagul. Fibrinolysis, 17, 379-388.
[Brueckmann 2006] Brueckmann, M.; Nahrup, A.S.; Lang, S.; Bertsch, T.; Fukudome, K.; Liebe, V.; Kaden, J.J.; Hoffmann, U.; Borggrefe, M.; Huhle, G. Recombinant human activated protein C upregulates the release of soluble fractalkine from human endothelial cells (2006), Br. J. Haematol., 133, 550-557.
[Baillie 2007] Baillie, J.K. Activated protein C: controversy and hope in the treatment of sepsis (2007), Curr. Opin. Investig. Drugs, 8, 933-938.
[Sakar 2007] Sakar, A.; Vatansever, S.; Sepit, L.; Ozbilgin, K.; Yorgancioglu, A. Effect of recombinant human activated protein C on apoptosis-related proteins (2007), Eur. J. Histochem., 51, 103-109.
[Beaulieu 2007] Beaulieu, L.M.; Church, F.C. Activated protein C promotes breast cancer cell migration through interactions with EPCR and PAR-1 (2007), Exp. Cell Res., 313, 677-687.
[Hughes 2006] Hughes, M. Recombinant human activated protein C (2006), Int. J. Antimicrob. Agents, 28, 90-94.
[Jackson 2008] Jackson, C.J.; Xue, M. Activated protein C - an anticoagulant that does more than stop clots (2008), Int. J. Biochem. Cell Biol., 40, 2692-2697.
[Baltch 2007] Baltch, A.L.; Bopp, L.H.; Ritz, W.J.; Michelsen, P.B.; Yan, S.B.; Um, S.; Smith, R.P. Effect of recombinant human activated protein C on the bactericidal activity of human monocytes and modulation of pro-inflammatory cytokines in the presence of antimicrobial agents (2007), J. Antimicrob. Chemother., 59, 1177-1181.
[Feistritzer 2006] Feistritzer, C.; Schuepbach, R.A.; Mosnier, L.O.; Bush, L.A.; Di Cera, E.; Griffin, J.H.; Riewald, M. Protective signaling by activated protein C is mechanistically linked to protein C activation on endothelial cells (2006), J. Biol. Chem., 281, 20077-20084.
[Preston 2006] Preston, R.J.; Ajzner, E.; Razzari, C.; Karageorgi, S.; Dua, S.; Dahlbaeck, B.; Lane, D.A. Multifunctional specificity of the protein C/activated protein C Gla domain (2006), J. Biol. Chem., 281, 28850-28857.
[Norstrom 2006] Norstrom, E.A.; Tran, S.; Steen, M.; Dahlbaeck, B. Effects of factor Xa and protein S on the individual activated protein C-mediated cleavages of coagulation factor Va (2006), J. Biol. Chem., 281, 31486-31494.
[Varfaj 2007] Varfaj, F.; Wakabayashi, H.; Fay, P.J. Residues surrounding Arg336 and Arg562 contribute to the disparate rates of proteolysis of factor VIIIa catalyzed by activated protein C (2007), J. Biol. Chem., 282, 20264-20272.
[Yang 2007] Yang, L.; Bae, J.S.; Manithody, C.; Rezaie, A.R. Identification of a specific exosite on activated protein C for interaction with protease-activated receptor 1 (2007), J. Biol. Chem., 282, 25493-25500.
[Yegneswaran 2007] Yegneswaran, S.; Kojima, Y.; Nguyen, P.M.; Gale, A.J.; Heeb, M.J.; Griffin, J.H. Factor Va residues 311-325 represent an activated protein C binding region (2007), J. Biol. Chem., 282, 28353-28361.
[Mosnier 2007] Mosnier, L.O.; Yang, X.V.; Griffin, J.H. Activated protein C mutant with minimal anticoagulant activity, normal cytoprotective activity, and preservation of thrombin activable fibrinolysis inhibitor-dependent cytoprotective functions (2007), J. Biol. Chem., 282, 33022-33033.
[Bae 2007] Bae, J.S.; Yang, L.; Manithody, C.; Rezaie, A.R. Engineering a disulfide bond to stabilize the calcium-binding loop of activated protein C eliminates its anticoagulant but not its protective signaling properties (2007), J. Biol. Chem., 282, 9251-9259.
[Tran 2008] Tran, S.; Norstrom, E.; Dahlbaeck, B. Effects of prothrombin on the individual activated protein C-mediated cleavages of coagulation factor Va (2008), J. Biol. Chem., 283, 6648-6655.
[Stephenson 2006] Stephenson, D.A.; Toltl, L.J.; Beaudin, S.; Liaw, P.C. Modulation of monocyte function by activated protein C, a natural anticoagulant (2006), J. Immunol., 177, 2115-2122.
[Hensley 2007] Hensley, L.E.; Stevens, E.L.; Yan, S.B.; Geisbert, J.B.; Macias, W.L.; Larsen, T.; Daddario-DiCaprio, K.M.; Cassell, G.H.; Jahrling, P.B.; Geisbert, T.W. Recombinant human activated protein C for the postexposure treatment of Ebola hemorrhagic fever (2007), J. Infect. Dis., 196 Suppl 2, S390-S399.
[De Nanteuil 2006] De Nanteuil, G.; Gloanec, P.; Beguin, S.; Giesen, P.L.; Hemker, H.C.; Mennecier, P.; Rupin, A.; Verbeuren, T.J. Low molecular weight activated protein C inhibitors as a potential treatment for hemophilic disorders (2006), J. Med. Chem., 49, 5047-5050.
[Griffin 2007] Griffin, J.H.; Fernandez, J.A.; Gale, A.J.; Mosnier, L.O. Activated protein C (2007), J. Thromb. Haemost., 5 Suppl 1, 73-80.
[Cheng 2006] Cheng, T.; Petraglia, A.L.; Li, Z.; Thiyagarajan, M.; Zhong, Z.; Wu, Z.; Liu, D.; Maggirwar, S.B.; Deane, R.; Fernandez, J.A.; LaRue, B.; Griffin, J.H.; Chopp, M.; Zlokovic, B.V. Activated protein C inhibits tissue plasminogen activator-induced brain hemorrhage (2006), Nat. Med., 12, 1278-1285.
[Nold 2007] Nold, M.F.; Nold-Petry, C.A.; Fischer, D.; Richter, B.; Blaheta, R.; Pfeilschifter, J.; Muhl, H.; Schranz, D.; Veldman, A. Activated protein C downregulates p38 mitogen-activated protein kinase and improves clinical parameters in an in-vivo model of septic shock (2007), Thromb. Haemost., 98, 1118-1126.
[Gennari 2006] Gennari, L.C.; Blanco, A.N.; Dominguez, M.P.; Grosso, S.H.; Lazzari, M.A. Endogenous or exogenous coagulation factor level and the response to activated protein C (2006), Thromb. Res., 118, 269-273.
[Cimenti 2007] Cimenti, C.; Koestenberger, M.; Leschnik, B.; Haidl, H.; Muntean, W. The respective and combined anticoagulant effects of recombinant human activated protein C, melagatran and heparins using CAT (2007), Thromb. Res., 119, 361-367.
[Malm 2007] Malm, K.; Arnljots, B.; Persson, I.M.; Dahlbaeck, B. Antithrombotic and anticoagulant effects of wild type and Gla-domain mutated human activated protein C in rats (2007), Thromb. Res., 120, 531-539.
[Slofstra 2006] Slofstra, S.H.; ten Cate, H.; Spek, C.A. Signal transduction induced by activated protein C: no role in protection against sepsis? (2006), Trends Mol. Med., 12, 374-381.
[Bezuhly 2009] Bezuhly, M.; Cullen, R.; Esmon, C.T.; Morris, S.F.; West, K.A.; Johnston, B.; Liwski, R.S. Role of activated protein C and its receptor in inhibition of tumor metastasis (2009), Blood, 113, 3371-3374.
[Elphick 2009] Elphick, G.F.; Sarangi, P.P.; Hyun, Y.M.; Hollenbaugh, J.A.; Ayala, A.; Biffl, W.L.; Chung, H.L.; Rezaie, A.R.; McGrath, J.L.; Topham, D.J.; Reichner, J.S.; Kim, M. Recombinant human activated protein C inhibits integrin-mediated neutrophil migration (2009), Blood, 113, 4078-4085.
[Takeyama 2008] Takeyama, M.; Nogami, K.; Saenko, E.L.; Soeda, T.; Nishiya, K.; Ogiwara, K.; Yoshioka, A.; Shima, M. Protein S down-regulates factor Xase activity independent of activated protein C: specific binding of factor VIII(a) to protein S inhibits interactions with factor IXa (2008), Br. J. Haematol., 143, 409-420.
[Toltl 2008] Toltl, L.J.; Beaudin, S.; Liaw, P.C.; Liaw, P.C. Activated protein C up-regulates IL-10 and inhibits tissue factor in blood monocytes (2008), J. Immunol., 181, 2165-2173.
[Bakoush 2008] Bakoush, O.; Ohlin, A.K.; Strandberg, K.; Kurkus, J. Low plasma activated protein C-protein C inhibitor complex concentration is associated with vascular access failure in hemodialysis patients (2008), Nephron. Clin. Pract., 110, c151-c157.
[Koelbel 2008] Koelbel, T.; Strandberg, K.; Donath, T.; Mattiasson, I.; Stenflo, J.; Lindblad, B. Activated protein C-protein C inhibitor complex in patients with abdominal aortic aneurysms: is it associated with diameter and growth rate? (2008), Vasc. Endovascular. Surg., 42, 135-140.
[Guitton 2011] Guitton, C.; Cottereau, A.; Gerard, N.; Quillard, T.; Chauveau, A.; Devalliere, J.; Tonnerre, P.; Charreau, B. Protective cross talk between activated protein C and TNF signaling in vascular endothelial cells: implication of EPCR, noncanonical NF-kappaB, and ERK1/2 MAP kinases (2011), Am. J. Physiol. Cell Physiol., 300, C833-C842.
[Barhoover 2011] Barhoover, M.A.; Kalafatis, M. Cleavage at both Arg306 and Arg506 is required and sufficient for timely and efficient inactivation of factor Va by activated protein C (2011), Blood Coagul. Fibrinolysis, 22, 317-324.
[Schuepbach 2011] Schuepbach, R.A.; Velez, K.; Riewald, M. Activated protein C up-regulates procoagulant tissue factor activity on endothelial cells by shedding the TFPI Kunitz 1 domain (2011), Blood, 117, 6338-6346.
[Bae 2011] Bae, J.S.; Rezaie, A.R. Activated protein C inhibits high mobility group box 1 signaling in endothelial cells (2011), Blood, 118, 3952-3959.
[Gramling 2010] Gramling, M.; Beaulieu, L.; Church, F. Activated protein C enhances cell motility of endothelial cells and MDA-MB-231 breast cancer cells by intracellular signal transduction (2010), Exp. Cell Res., 316, 314-328.
[Seol 2011] Seol, J.W.; Lee, Y.J.; Jackson, C.J.; Sambrook, P.N.; Park, S.Y. Activated protein C inhibits bisphosphonate-induced endothelial cell death via the endothelial protein C receptor and nuclear factor-kappaB pathways (2011), Int. J. Mol. Med., 27, 835-840.
[Du 2011] Du, Z.J.; Yamamoto, T.; Ueda, T.; Suzuki, M.; Tano, Y.; Kamei, M. Activated protein C rescues the retina from ischemia-induced cell death (2011), Invest. Ophthalmol. Vis. Sci., 52, 987-993.
[Sen 2010] Sen, P.; Sahoo, S.; Pendurthi, U.R.; Rao, L.V. Zinc modulates the interaction of protein C and activated protein C with endothelial cell protein C receptor (2010), J. Biol. Chem., 285, 20410-20420.
[Nicolaes 2010] Nicolaes, G.A.; Bock, P.E.; Segers, K.; Wildhagen, K.C.; Dahlbaeck, B.; Rosing, J. Inhibition of thrombin formation by active site mutated (S360A) activated protein C (2010), J. Biol. Chem., 285, 22890-22900.
[Xue 2011] Xue, M.; Chow, S.O.; Dervish, S.; Chan, Y.K.; Julovi, S.M.; Jackson, C.J. Activated protein C enhances human keratinocyte barrier integrity via sequential activation of epidermal growth factor receptor and Tie2 (2011), J. Biol. Chem., 286, 6742-6750.
[Lichtnekert 2011] Lichtnekert, J.; Rupanagudi, K.V.; Kulkarni, O.P.; Darisipudi, M.N.; Allam, R.; Anders, H.J. Activated protein C attenuates systemic lupus erythematosus and lupus nephritis in MRL-Fas(lpr) mice (2011), J. Immunol., 187, 3413-3421.
[Toltl 2011] Toltl, L.J.; Austin, R.C.; Liaw, P.C. Activated protein C modulates inflammation, apoptosis and tissue factor procoagulant activity by regulating endoplasmic reticulum calcium depletion in blood monocytes (2011), J. Thromb. Haemost., 9, 582-592.
[Keller 2011] Keller, S.A.; Moore, C.C.; Clemens, M.G.; McKillop, I.H.; Huynh, T. Activated protein C restores hepatic microcirculation during sepsis by modulating vasoregulator expression (2011), Shock, 36, 361-369.
[Kim 2010] Kim, P.Y.; Nesheim, M.E. Down regulation of prothrombinase by activated protein C during prothrombin activation (2010), Thromb. Haemost., 104, 61-70.
[Wildhagen 2011] Wildhagen, K.C.; Lutgens, E.; Loubele, S.T.; Ten Cate, H.; Nicolaes, G.A. The structure-function relationship of activated protein C. Lessons from natural and engineered mutations (2011), Thromb. Haemost., 106, 1034-1045.
[Deangelis 2011] Deangelis, J.P.; Varfaj, F.; Wakabayashi, H.; Fay, P.J. The role of P4-P3 residues flanking Arg336 in facilitating activated protein C-catalyzed cleavage and inactivation of factor VIIIa (2011), Thromb. Res., 128, 470-476.
[Hemmer 2011] Hemmer, C.J.; Loebermann, M.; Unverricht, M.; Vogt, A.; Krause, R.; Reisinger, E.C. Activated protein C protects vascular endothelial cells from apoptosis in malaria and in sepsis (2011), Trop. Med. Int. Health, 16, 906-913.
[Kowalska 2014] Kowalska, M.A.; Zhao, G.; Zhai, L.; David, G.; Marcus, S.; Krishnaswamy, S.; Poncz, M. Modulation of protein C activation by histones, platelet factor 4, and heparinoids: new insights into activated protein C formation (2014), Arterioscler. Thromb. Vasc. Biol., 34, 120-126.
[Bach 2014] Bach, P.; Knerr, L.; Fjellstroem, O.; Hansson, K.; Mattsson, C.; Gustafsson, D. Design, synthesis, and SAR of a series of activated protein C (APC) inhibitors with selectivity against thrombin for the treatment of haemophilia (2014), Bioorg. Med. Chem. Lett., 24, 821-827.
[Burnier 2013] Burnier, L.; Mosnier, L.O. Novel mechanisms for activated protein C cytoprotective activities involving noncanonical activation of protease-activated receptor 3 (2013), Blood, 122, 807-816.
[Li 2014] Li, B.; Yu, D.; Xu, Z. Activated protein C inhibits amyloid beta production via promoting expression of ADAM-10 (2014), Brain Res., 1545, 35-44.
[Lee 2013] Lee, Y.J.; Jeong, J.K.; Seol, J.W.; Xue, M.; Jackson, C.; Park, S.Y. Activated protein C differentially regulates both viability and differentiation of osteoblasts mediated by bisphosphonates (2013), Exp. Mol. Med., 45, e9.
[Xue 2012] Xue, M.; Dervish, S.; Harrison, L.C.; Fulcher, G.; Jackson, C.J. Activated protein C inhibits pancreatic islet inflammation, stimulates T regulatory cells, and prevents diabetes in non-obese diabetic (NOD) mice (2012), J. Biol. Chem., 287, 16356-16364.
[D'Ursi 2015] D'Ursi, P.; Orro, A.; Morra, G.; Moscatelli, M.; Trombetti, G.; Milanesi, L.; Rovida, E. Molecular dynamics and docking simulation of a natural variant of Activated Protein C with impaired protease activity: implications for integrin-mediated antiseptic function (2015), J. Biomol. Struct. Dyn., 33, 85-92.
[Satou 2015] Satou, M.; Nishi, Y.; Hishinuma, A.; Hosoda, H.; Kangawa, K.; Sugimoto, H. Identification of activated protein C as a ghrelin endopeptidase in bovine plasma (2015), J. Endocrinol., 224, 61-73.
[Luo 2012] Luo, L.; Lv, T.; Wang, Q.; Zhang, T.; Gu, X.; Xu, F.; Song, Y. Activated protein C induces endoplasmic reticulum stress and attenuates lipopolysaccharide-induced apoptosis mediated by glycogen synthase kinase-3beta (2012), Mediators Inflamm., 2012, 485279.
[Julovi 2013] Julovi, S.M.; Shen, K.; Mckelvey, K.; Minhas, N.; March, L.; Jackson, C.J. Activated protein C inhibits proliferation and tumor necrosis factor alpha-stimulated activation of p38, c-Jun NH2-terminal kinase (JNK) and Akt in rheumatoid synovial fibroblasts (2013), Mol. Med., 19, 324-331.
[Babu 2012] Babu, B.I.; Genovese, T.; Mazzon, E.; Riccardi, L.; Paterniti, I.; Galuppo, M.; Crisafulli, C.; Siriwardena, A.K.; Cuzzocrea, S. Recombinant human activated protein C (Xigris) attenuates murine cerulein-induced acute pancreatitis via regulation of nuclear factor kappaB and apoptotic pathways (2012), Pancreas, 41, 619-628.
[Puig 2013] Puig, F.; Fuster, G.; Adda, M.; Blanch, L.; Farre, R.; Navajas, D.; Artigas, A. Barrier-protective effects of activated protein C in human alveolar epithelial cells (2013), PLoS ONE, 8, e56965.
[Quinn 2015] Quinn, L.M.; Drakeford, C.; O'Donnell, J.S.; Preston, R.J. Engineering activated protein C to maximize therapeutic efficacy (2015), Biochem. Soc. Trans., 43, 691-695 .
[Gleeson 2015] Gleeson, E.M.; Dichiara, M.G.; Salicio, A.; Quinn, L.M.; Drakeford, C.; Russell, S.E.; Walsh, P.T.; Orbe, J.; Hermida, J.; Smith, O.P.; O'Donnell, J.S.; Montes, R.; Preston, R.J. Activated protein C beta-glycoform promotes enhanced noncanonical PAR1 proteolysis and superior resistance to ischemic injury (2015), Blood, 126, 915-919 .
[Griffin 2018] Griffin, J.H.; Zlokovic, B.V.; Mosnier, L.O. Activated protein C, protease activated receptor 1, and neuroprotection (2018), Blood, 132, 159-169 .
[Minhas 2017] Minhas, N.; Xue, M.; Jackson, C.J. Activated protein C binds directly to Tie2 possible beneficial effects on endothelial barrier function (2017), Cell. Mol. Life Sci., 74, 1895-1906 .
[Wang 2016] Wang, Y.; Zhao, Z.; Rege, S.V.; Wang, M.; Si, G.; Zhou, Y.; Wang, S.; Griffin, J.H.; Goldman, S.A.; Zlokovic, B.V. 3K3A-activated protein C stimulates postischemic neuronal repair by human neural stem cells in mice (2016), Nat. Med., 22, 1050-1055 .